Organism: Rubrivivax gelatinosus (strain NBRC 100245 / IL144)

Sub-pathway: menaquinol from 1,4-dihydroxy-2-naphthoate
Step 2 of 2: Ubiquinone/menaquinone biosynthesis C-methyltransferase UbiE, gene ubiE (RGE_33790), UniProt Q9JPD1, EC 2.1.1.163, 2.1.1.201
  a 2-demethylmenaquinol + S-adenosyl-L-methionine = a menaquinol + S-adenosyl-L-homocysteine + H(+) [RHEA:42640]
  a 2-methoxy-6-(all-trans-polyprenyl)benzene-1,4-diol + S-adenosyl-L-methionine = a 5-methoxy-2-methyl-3-(all-trans-polyprenyl)benzene-1,4-diol + S-adenosyl-L-homocysteine + H(+) [RHEA:28286]
  Function: Methyltransferase required for the conversion of demethylmenaquinol (DMKH2) to menaquinol (MKH2) and the conversion of 2-polyprenyl-6-methoxy-1,4-benzoquinol (DDMQH2) to 2-polyprenyl-3-methyl-6-methoxy-1,4-benzoquinol (DMQH2).
  Evidence for the pathway: by sequence model

Pathway: menaquinone biosynthesis (quinol/quinone metabolism) in Rubrivivax gelatinosus (strain NBRC 100245 / IL144).
